Organism: Salmonella schwarzengrund (strain CVM19633)

Sub-pathway: agmatine from L-arginine
Step 1 of 1: Biosynthetic arginine decarboxylase, gene speA (SeSA_A3260), UniProt B4TV55, EC 4.1.1.19
  L-arginine + H(+) = agmatine + CO2 [RHEA:17641]
  Cofactors: Mg(2+), pyridoxal 5'-phosphate
  Evidence for the pathway: by sequence model

Pathway: agmatine biosynthesis (amine and polyamine biosynthesis) in Salmonella schwarzengrund (strain CVM19633).
